Reaction: acetate (MNXM26) + 1D-myo-inositol 2-amino-2-deoxy-alpha-D-glucopyranoside (MNXM727586) = 1D-myo-inositol 2-acetamido-2-deoxy-alpha-D-glucopyranoside (MNXM732396) + H2O (WATER)
Mass and charge balanced.
Compounds:
- acetate (MNXM26; chebi:30089), C2H3O2, charge -1, SMILES CC(=O)[O-]
- 1D-myo-inositol 2-amino-2-deoxy-alpha-D-glucopyranoside (MNXM727586; chebi:58886), C12H24NO10, charge 1, SMILES [NH3+][C@H]1[C@@H](O[C@@H]2[C@H](O)[C@H](O)[C@@H](O)[C@H](O)[C@H]2O)O[C@H](CO)[C@@H](O)[C@@H]1O
- 1D-myo-inositol 2-acetamido-2-deoxy-alpha-D-glucopyranoside (MNXM732396; chebi:52442), C14H25NO11, charge 0, SMILES CC(=O)N[C@H]1[C@@H](O[C@@H]2[C@H](O)[C@H](O)[C@@H](O)[C@H](O)[C@H]2O)O[C@H](CO)[C@@H](O)[C@@H]1O
- H2O (WATER; mnx:WATER), H2O, charge 0, SMILES [H]O[H]

The same reaction in each source database:
- BiGG: Acetate + 1D-myo-inositol 2-deoxy-D-glucopyranoside = H2O H2O + 1D-myo-inositol 2-Acetamido-2-deoxy-D-glucopyranoside
- KEGG: 1-O-(2-Acetamido-2-deoxy-alpha-D-glucopyranosyl)-1D-myo-inositol + H2O <=> 1-O-(2-Amino-2-deoxy-alpha-D-glucopyranosyl)-1D-myo-inositol + Acetate
- MetaCyc: 1-(2-acetamido-2-deoxy-alpha-D-glucopyranosyl)-1D-myo-inositol + H2O => 1-(2-amino-2-deoxy-alpha-D-glucopyranosyl)-1D-myo-inositol + acetate
- Rhea: 1D-myo-inositol 2-acetamido-2-deoxy-alpha-D-glucopyranoside + H2O = 1D-myo-inositol 2-amino-2-deoxy-alpha-D-glucopyranoside + acetate
- ModelSEED: H2O + 1-O-[2-(Acetylamino)-2-deoxy-alpha-D-glucopyranosyl]-D-myo-Inositol = Acetate + 1-O-(2-Amino-2-deoxy-alpha-D-glucopyranosyl)-1D-myo-inositol

Names: 1D-myo-inositol 2-Acetamido-2-deoxy-D-glucopyranoside deacetylase; 1-O-(2-acetamido-2-deoxy-alpha-D-glucopyranosyl)-1D-myo-inositol acetylhydrolase; 1-(2-acetamido-2-deoxy-alpha-D-glucopyranosyl)-1D-myo-inositol acetylhydrolase; MshB; N-acetyl-1-D-myo-inositol-2-amino-2-deoxy-alpha-D-glucopyranoside deacetylase; R09651
EC numbers: 3.5.1.103 (N-acetyl-1-D-myo-inositol-2-amino-2-deoxy-alpha-D-glucopyranoside deacetylase)
Source identifiers: BiGG IGAMD, KEGG R09651, MetaCyc RXN1G-2, Rhea 26180, ModelSEED rxn16494
MetaNetX MNXR145288
